A KEGG ortholog group

## Functional classification
* KEGG Orthology (KO) > Brite Hierarchies > Protein families: signaling and cellular processes > Bacterial motility proteins
* Bacterial motility proteins > Flagellar system > Flagellar assembly proteins > Others

Name of this ortholog: flagellar biosynthesis activator protein FlaF
KEGG ortholog K06602
Symbol: flaF

## Cross-references
* COG: COG5442

## References
* Schoenlein PV et al. Nucleotide sequence of the Caulobacter crescentus flaF and flbT genes and an analysis of codon usage in organisms with G + C-rich genomes. Gene 93:17-25 (1990) PMID:1699845
* Llewellyn M et al. The conserved flaF gene has a critical role in coupling flagellin translation and assembly in Caulobacter crescentus. Mol Microbiol 57:1127-42 (2005) doi:10.1111/j.1365-2958.2005.04745.x
